L-threonine biosynthesis in Bacillus cereus (strain B4264)

Class: Amino-acid biosynthesis

Sub-pathway: L-threonine from L-aspartate
Step 4 of 5: Homoserine kinase, gene thrB (BCB4264_A1972), UniProt B7HJ93, EC 2.7.1.39
  L-homoserine + ATP = O-phospho-L-homoserine + ADP + H(+) [RHEA:13985]
  Location: Cytoplasm
  Evidence for the pathway: by sequence model
